10-methyl-undecanoyl-ACP (cpd11561) in ModelSEED biochemistry

formula C23H43N2O8PRS, charge -1, mass 539.0

Formed in:
- NADPH + H+ + 10-methyl-trans-undec-2-enoyl-ACP <=> NADP + 10-methyl-undecanoyl-ACP (rxn05424, EC 1.3.1.0)
- NADH + H+ + 10-methyl-trans-undec-2-enoyl-ACP <=> NAD + 10-methyl-undecanoyl-ACP (rxn05448, EC 1.3.1.0)
Consumed in:
- Malonyl-acyl-carrierprotein- + 10-methyl-undecanoyl-ACP <=> CO2 + ACP + 12-methyl-3-oxo-tridecanoyl-ACP (rxn05425, EC 2.3.1.0)